Hmg20b (MGI:MGI:1341190)
GO-CAM causal activity model. Organism: Mus musculus.

Annotated activities:
- Hmg20b has four-way junction DNA binding [sequence orthology: PMID 11207365]
- Hmg20b acts causally upstream of or within positive regulation of neuron differentiation [genetic interaction: PMID 22570500]
- Hmg20b acts causally upstream of or within negative regulation of protein sumoylation [direct assay: PMID 22570500]
- Hmg20b acts causally upstream of or within skeletal muscle cell differentiation [mutant phenotype: PMID 22147266]
- Hmg20b has protein binding; input Hmg20a [physical interaction: PMID 22570500]
Other statements:
- Hmg20b (located in condensed nuclear chromosome) [sequence orthology: PMID 11207365]
- Hmg20b (part of BRCA2-BRAF35 complex) [sequence orthology: PMID 11207365]